Organism: Homo sapiens
Source: Raredon 2019

Ligand -> receptor pairs (+ joins subunits):
CSF1 -> CSF1R
CSF2 -> CSF1R
CSF2 -> CSF2RA
CSF2 -> CSF3R
CSF2 -> CSF2RB

Ligand-side genes: CSF1 (Macrophage colony-stimulating factor 1); CSF2 (Granulocyte-macrophage colony-stimulating factor)
Receptor genes: CSF1R (Macrophage colony-stimulating factor 1 receptor); CSF2RA (Granulocyte-macrophage colony-stimulating factor receptor subunit alpha); CSF2RB (Cytokine receptor common subunit beta); CSF3R (Granulocyte colony-stimulating factor receptor)

Signalling family: CSF